Data on one enzyme class from the literature (BRENDA) (part 4 of 4)
Substrates and products in Arthrobacter sp.: ADP-glucose + alpha-1,4-polyglucan -> ADP + alpha-1,4-polyglucan (citrate independent enzyme requires a glucan primer e.g. rabbit liver glycogen) [Greenberg 1965]; ADP-glucose + alpha-1,4-polyglucan -> ADP + alpha-1,4-polyglucan (glucosyl acceptors: Arthrobacter glycogen, potato starch, maltose and maltotriose) [Greenberg 1965]; ADP-glucose + alpha-1,4-polyglucan -> ADP + alpha-1,4-polyglucan (glucosyl acceptor: amylose) [Greenberg 1965]; ADP-glucose + alpha-1,4-polyglucan -> ADP + alpha-1,4-polyglucan (glucosyl acceptor: amylopectin) [Greenberg 1965]; ADP-glucose + glycogen -> ADP + ? [Greenberg 1965]; ADP-glucose + maltose -> ADP + maltotriose + maltotetraose [Greenberg 1965]; ADP-glucose + maltotriose -> ADP + maltotetraose [Greenberg 1965]; dADPglucose + alpha-1,4-polyglucan -> dADP + alpha-1,4-polyglucan [Greenberg 1965]
Metals and ions in Arthrobacter sp.: K+ (20-30% activation) [Greenberg 1965]
Activators (+) in Arthrobacter sp.: Bovine plasma albumin (activation) [Greenberg 1965]; glutathione (activation) [Greenberg 1965]
Inhibitors (-) in Arthrobacter sp.: ADP [Greenberg 1965]; p-chloromercuribenzoate (0.002 mM, 50% inhibition, 0.01 mM, 90% inhibition) [Greenberg 1965]
Ki in Arthrobacter sp.: 0.08 mM for ADP [Greenberg 1965]
KM in Arthrobacter sp.: 0.000164 mM for ADPglucose [Greenberg 1965]; 0.000272 mM for dADPglucose [Greenberg 1965]; 0.000864 mM for glycogen (Arthrobacter glycogen) [Greenberg 1965]; 0.015 mM for maltotriose [Greenberg 1965]; 0.077 mM for maltose [Greenberg 1965]
Specific activity in Arthrobacter sp.: 0.93 µmol/min/mg [Greenberg 1965]
Localisation in Arthrobacter sp.: soluble [Greenberg 1965]; starch grain [Greenberg 1965]
pH optimum in Arthrobacter sp.: 6-9 [Greenberg 1965]
Purification in Arthrobacter sp.: ammonium sulfate, calcium phosphate gel, DEAE-cellulose [Greenberg 1965]
Natural substrates and products in Phaseolus vulgaris: the starch synthase isoenzymes PvSSI and PvSSII-1 are responsible for synthesis of transistory starch and for the synthesis of storage starch in early developing seeds [Senoura 2004]
Substrates and products in Phaseolus vulgaris: ADP-glucose + amylopectin -> ADP + ? (N-domain of SSIII functions as a carbohydrate-binding module) [Senoura 2007]; ADP-glucose + glycogen -> ADP + ? (N-domain of SSIII functions as a carbohydrate-binding module) [Senoura 2007]
KM in Phaseolus vulgaris: Km-value for amylopectin is 2.4 mg/ml, KM-value for glycogen is 8.7 mg/ml [Senoura 2007]; 0.22 mM for ADP-glucose (pH 8.0, 30°C, at 10 mg/ml amylopectin) [Senoura 2007]; 0.32 mM for ADP-glucose (pH 8.0, 30°C,at 10 mg/ml glycogen) [Senoura 2007]
kcat in Phaseolus vulgaris: 235 s-1 for amylopectin (pH 8.0, 30°C) [Senoura 2007]; 235 s-1 for ADP-glucose (pH 8.0, 30°C, at 10 mg/ml amylopectin) [Senoura 2007]; 333 s-1 for ADP-glucose (pH 8.0, 30°C, at 10 mg/ml glycogen) [Senoura 2007]; 412 s-1 for glycogen (pH 8.0, 30°C) [Senoura 2007]
Source tissue in Phaseolus vulgaris: leaf (transcripts for PvSSI and PvSSII-1) [Senoura 2004]; seed (transcripts for PvSSI and PvSSII-1 accumulate in developing seeds in the early stage) [Senoura 2004]; leaf [Senoura 2007]
pH optimum in Phaseolus vulgaris: 8.5 [Senoura 2007]
pH stability in Phaseolus vulgaris: 6.5-10 (stable) [Senoura 2007]
Thermal stability in Phaseolus vulgaris: 45 °C (stable below) [Senoura 2007]
Cloning in Phaseolus vulgaris: expression of PvSSI and PvSSII-1 in Escherichia coli [Senoura 2004]; three recombinant proteins are constructed: putative mature recombinant SSIII (rPvSSII), recombinant kidney bean SSIII N-domain (rPvSSIII-N), and recombinant kidney bean SSIII C-domain (rPvSSIII-C) [Senoura 2007]
Natural substrates and products in Glycine max: ADP-alpha-D-glucose + [(1->4)-alpha-D-glucosyl]n -> ADP + [(1->4)-alpha-D-glucosyl]n+1 [Mishra 2017]
Substrates and products in Glycine max: ADP-glucose + alpha-1,4-polyglucan -> ADP + alpha-1,4-polyglucan (citrate independent enzyme requires a glucan primer e.g. rabbit liver glycogen) [Miyamoto 1989]; ADP-glucose + alpha-1,4-polyglucan -> ADP + alpha-1,4-polyglucan (glucosyl acceptor: oyster glycogen) [Miyamoto 1989]; ADP-glucose + alpha-1,4-polyglucan -> ADP + alpha-1,4-polyglucan (glucosyl acceptor: starch) [Miyamoto 1989, Miyamoto 1987]; ADP-glucose + alpha-1,4-polyglucan -> ADP + alpha-1,4-polyglucan (glucosyl acceptor: amylopectin) [Miyamoto 1989]
Metals and ions in Glycine max: K+ (slight activation) [Miyamoto 1989]; Mg2+ (slight activation) [Miyamoto 1989]
Inhibitors (-) in Glycine max: ADP (0.1 mM, 26% inhibition) [Miyamoto 1989]; ATP (0.1 mM, 22% inhibition) [Miyamoto 1989]; Cu2+ (significant inhibition) [Miyamoto 1989]
Localisation in Glycine max: starch grain [Miyamoto 1989, Miyamoto 1987]
Source tissue in Glycine max: cell suspension culture [Miyamoto 1987]
pH optimum in Glycine max: 8.5 [Miyamoto 1989]
pH range in Glycine max: 6-9 [Miyamoto 1989]
Temperature optimum in Glycine max: 50 °C [Miyamoto 1989]
Thermal stability in Glycine max: 50 °C (stable up to) [Miyamoto 1989]
Natural substrates and products in Streptomyces coelicolor: ADP-glucose + [(1->4)-alpha-D-glucosyl]n -> ADP + [(1->4)-alpha-D-glucosyl]n+1 (glycogen synthase exhibits specificity in the use of ADP-glucose to elongate alpha-1,4-glucan chains in the polysaccharide) [Asencion Diez 2012]
Substrates and products in Streptomyces coelicolor: ADP-glucose + [(1->4)-alpha-D-glucosyl]n -> ADP + [(1->4)-alpha-D-glucosyl]n+1 (substrate is rabbit liver glycogen) [Asencion Diez 2012]
Metals and ions in Streptomyces coelicolor: Mg2+ (1.5fold activation at 10 mM) [Asencion Diez 2012]; Mn2+ (10 mM, 47% of the activity with Mg2+) [Asencion Diez 2012]
Inhibitors (-) in Streptomyces coelicolor: Co2+ (over 90% inhibition) [Asencion Diez 2012]; Cu2+ (over 90% inhibition) [Asencion Diez 2012]; Ni2+ (over 90% inhibition) [Asencion Diez 2012]; Zn2+ (over 90% inhibition) [Asencion Diez 2012]
KM in Streptomyces coelicolor: kinetics, overview [Asencion Diez 2012]
Function in Streptomyces coelicolor: metabolism (glycogen synthesis occurs via ADP-glucose in Streptomyces coelicolor, with the pathway being strictly regulated in connection with other routes involved with oligo- and polysaccharides, as well as with antibiotic synthesis in the bacterium, metabolic scenario for glucose 6-phosphate partitioning, overview) [Asencion Diez 2012]
Subunits in Streptomyces coelicolor: dimer (SDS-PAGE and gel filtration, quaternary structure determination, recombinant enzyme) [Asencion Diez 2012]
pH optimum in Streptomyces coelicolor: 8 (assay at) [Asencion Diez 2012]
Storage in Streptomyces coelicolor: -80°C, purified His-tagged enzyme, in 20 mM triethanolamine-HCl, pH 8.0, and 20% v/v glycerol, stable for at least 6 months [Asencion Diez 2012]
Cloning in Streptomyces coelicolor: expression of N-terminally His-tagged GSase in Escherichia coli strain BL21(DE3) or Top10 [Asencion Diez 2012]
Purification in Streptomyces coelicolor: recombinant N-terminally His-tagged GSase from Escherichia coli strain BL21(DE3) or Top10 by nickel affinity chromatography and dialysis [Asencion Diez 2012]
Substrates and products in Oryza sativa Japonica Group: ADP-alpha-D-glucose + amylopectin -> ADP + ? [Jr 2020]
Function in Oryza sativa Japonica Group: malfunction (downregulating the expression of isoform SSIIa results in either shrunken or opaque grains with an elevated proportion of A-type starch granules. Shrunken seeds have severely reduced starch content and cannot be maintained in succeeding generations) [Jr 2020]; physiological function (double mutant rice lines lacking both starch synthase SSIIa and starch branching enzyme BEIIb show similar or greater seed weight than lines lacking only BEIIb, and plant growth is not affected. A line lacking SS2a shows increased short amylopectin chains resulting in a lower gelatinization temperature. Starch granule morphology and A-type crystallinity aere similar between the line lacking SSIIa and the wild type, except for a mild chalky seed phenotype in the line lacking SSIIa. The presence or absence of SSIIa hardly affects the amylopectin structure under the BEIIb-lacking background. The amylose content is significantly higher in the double mutant lines than in the BEIIb-lacking lines. Starch crystallinity is greater in double mutant lines than in BEIIb-lacking lines) [Ida 2021]; physiological function (in Tos17 insertion mutants of the starch synthase SSIIIb gene, the amylose content of starch in leaf sheath of the mutants increases. SSIIIb and SSI synthesize the B2-B3 chain and A-B1 chain of amylopectin in the leaf sheath and leaf blade, respectively. Starch contents are decreased in the leaf sheath and leaf blade of mutants) [Morita 2023]
Localisation in Oryza sativa Japonica Group: soluble [Jr 2020]; amyloplast [Ida 2021]; chloroplast [Ida 2021]
Source tissue in Oryza sativa Japonica Group: endosperm [Jr 2020]; leaf (mainly expressed in the leaf sheath and leaf blade) [Morita 2023]
Natural substrates and products in Colocasia esculenta: ADP-glucose + (1,4-alpha-glucosyl)n -> ADP + (1,4-alpha-glucosyl)n+1 (SSII is a starch synthase for the synthesis of both transit and storage starch) [Lin 2005a]
Substrates and products in Colocasia esculenta: ADP-glucose + (1,4-alpha-glucosyl)n -> ADP + (1,4-alpha-glucosyl)n+1 [Lin 2005a, Lin 2005b]
Localisation in Colocasia esculenta: soluble [Lin 2005a, Lin 2005b]
Source tissue in Colocasia esculenta: leaf (more SSII protein is found in aged leaves than in leaves of other stages) [Lin 2005a]; tuber (more transcript and protein are accumulated in tubers of 597 g fresh weight, that is, a stage of rapid starch synthesis, than tubers of other stages. Found in both soluble and granule bound portions of tuber extracts) [Lin 2005a]; leaf (more SSSI transcript is expressed in leaves than in tubers. Two forms of SSSI, i.e., 72000 Da and 66000 Da, exist in leaves) [Lin 2005b]; tuber (more transcript and protein are found in tubers of 597 fresh weight than in smaller or larger ones. Only the 66000 Da form of SSSI exists in tuber) [Lin 2005b]
Cloning in Colocasia esculenta: expression in Escherichia coli [Lin 2005a, Lin 2005b]
Purification in Colocasia esculenta: recombinant enzyme [Lin 2005a, Lin 2005b]
Natural substrates and products in Sorghum bicolor: ADP-alpha-D-glucose + [(1->4)-alpha-D-glucosyl]n -> ADP + [(1->4)-alpha-D-glucosyl]n+1 [Mishra 2017]
Substrates and products in Sorghum bicolor: ADP-glucose + alpha-1,4-polyglucan -> ADP + alpha-1,4-polyglucan (citrate independent enzyme requires a glucan primer e.g. rabbit liver glycogen) [Boyer 1985]; ADP-glucose + alpha-1,4-polyglucan -> ADP + alpha-1,4-polyglucan (glucosyl acceptor: oyster glycogen) [Boyer 1985]; ADP-glucose + alpha-1,4-polyglucan -> ADP + alpha-1,4-polyglucan (glucosyl acceptor: amylopectin) [Boyer 1985]
Activators (+) in Sorghum bicolor: citrate [Boyer 1985]
KM in Sorghum bicolor: 0.05-0.1 mM for ADPglucose [Boyer 1985]
Localisation in Sorghum bicolor: soluble [Boyer 1985]
Storage in Sorghum bicolor: -20°C, 6 months, 50% loss of activity [Boyer 1985]; 0°C, 1 month, 30% loss of activity [Boyer 1985]
Substrates and products in Nelumbo nucifera: ADP-alpha-D-glucose + amylopectin -> ADP + ? [Zhu 2020]
Metals and ions in Nelumbo nucifera: Mg2+ (20 mM used in assay conditions) [Zhu 2020]
Function in Nelumbo nucifera: metabolism (the enzyme plays an important role in transient starch synthesis of photosynthetic tissue and storage starch synthase of storage tissue at the total developmental stages) [Zhu 2020]
Expression in Nelumbo nucifera: up-regulated (the enzyme is mostly expressed in leaves and rhizomes at the time between 8th to 14th weeks after germination) [Zhu 2020]
Source tissue in Nelumbo nucifera: leaf (highest enzyme activity) [Zhu 2020]; petiole (second highest enzyme activity) [Zhu 2020]; rhizome [Zhu 2020]; root [Zhu 2020]
Source tissue in Vigna radiata: seed [Ko 2005]; seed (raw strach granules of mature seed) [Ko 2009]
Subunits in Vigna radiata: x * 53000 + x * 32000, SDS-PAGE [Ko 2005]; x * 58000, SDS-PAGE [Ko 2009]
Molecular weight in Vigna radiata: 32000 Da (x * 53000 + x * 32000, SDS-PAGE) [Ko 2005]; 53000 Da (x * 53000 + x * 32000, SDS-PAGE) [Ko 2005]; 58000 Da (x * 58000, SDS-PAGE) [Ko 2009]
Purification in Vigna radiata: partial, from raw strach granules of mature seed [Ko 2009]
Substrates and products in Musa acuminata: ADP-alpha-D-glucose + amylopectin -> ADP + ? [Miao 2017]
Expression in Musa acuminata: up-regulated (isoform SSIII-1 shows the highest expression in banana pulp during fruit development at transcriptional levels. The protein is gradually increased during banana fruit development, but drastically reduced during storage) [Miao 2017]
Localisation in Musa acuminata: soluble [Miao 2017]
Source tissue in Musa acuminata: fruit [Miao 2017]
Subunits in Musa acuminata: x * 90690, calculated from amino acid sequence [Miao 2017]
pI in Musa acuminata: 6.4 (calculated from amino acid sequence) [Miao 2017]
Cloning in Musa acuminata: expressed in Solanum lycopsericum [Miao 2017]
Substrates and products in Ricinus communis: ADP-glucose + alpha-1,4-polyglucan -> ADP + alpha-1,4-polyglucan (citrate independent enzyme requires a glucan primer e.g. rabbit liver glycogen) [Goldner 1989]; ADP-glucose + alpha-1,4-polyglucan -> ADP + alpha-1,4-polyglucan (glucosyl acceptor: oyster glycogen) [Goldner 1989]; ADP-glucose + alpha-1,4-polyglucan -> ADP + alpha-1,4-polyglucan (enzyme shows both primed activity with amylopectin as glucose acceptor and unprimed activity in the presence of high citrate and bovine serum albumin, 4fold lower activity with UDPglucose instead of ADPglucose) [Goldner 1989]; ADP-glucose + alpha-1,4-polyglucan -> ADP + alpha-1,4-polyglucan (glucosyl acceptor: amylopectin) [Goldner 1989]
Activators (+) in Ricinus communis: citrate [Goldner 1989]
Source tissue in Ricinus communis: cell suspension culture [Goldner 1989]; endosperm [Goldner 1989]
Purification in Ricinus communis: partial [Goldner 1989]
Substrates and products in Trichomonas vaginalis: ADP-alpha-D-glucose + glycogen -> ADP + ? [Wilson 2017]; ADP-alpha-D-glucose + maltose -> ADP + ? [Wilson 2017]
KM in Trichomonas vaginalis: 0.058 mM for ADP-alpha-D-glucose (at pH 7.8, temperature not specified in the publication) [Wilson 2017]
Subunits in Trichomonas vaginalis: x * 56000, SDS-PAGE [Wilson 2017]
Cloning in Trichomonas vaginalis: expressed in Escherichia coli strain BL21(DE3) and in Saccharomyces cerevisiae strain WW100 lacking endogenous glycogen synthase activity [Wilson 2017]
Purification in Trichomonas vaginalis: Bio-Scale Mini Profinity IMAC [Wilson 2017]
Natural substrates and products in Cyanobacterium sp. CLg1: ADP-alpha-D-glucose + [(1->4)-alpha-D-glucosyl]n -> ADP + [(1->4)-alpha-D-glucosyl]n+1 [Nielsen 2018]
Inhibitors (-) in Cyanobacterium sp. CLg1: acarbose [Nielsen 2018]
Crystal structure in Cyanobacterium sp. CLg1: catalytic domain bound to ADP and inhibitor acarbose, hanging drop vapor diffusion method, using 2 M (NH4)2SO4, 2% (w/v) PEG400 and 150 mM HEPES pH 7.5 [Nielsen 2018]
Cloning in Cyanobacterium sp. CLg1: expressed in Escherichia coli Tuner(DE3) cells [Nielsen 2018]
Purification in Cyanobacterium sp. CLg1: HisTrap column chromatography and Superdex 75 gel filtration [Nielsen 2018]
Natural substrates and products in Parachlorella kessleri: ADP-glucose + (1,4-alpha-glucosyl)n -> ADP + (1,4-alpha-glucosyl)n+1 (low CO2 level up-regulates GBSS biosynthesis at the transcriptional level) [Oyama 2006]
Localisation in Parachlorella kessleri: amyloplast starch grain (bound to, low CO2 level up-regulates GBSS biosynthesis at the transcriptional level) [Oyama 2006]
Substrates and products in Arthrobacter sp. NRRL B1973: ADP-glucose + alpha-1,4-polyglucan -> ADP + alpha-1,4-polyglucan (citrate independent enzyme requires a glucan primer e.g. rabbit liver glycogen) [Greenberg 1965]; ADP-glucose + alpha-1,4-polyglucan -> ADP + alpha-1,4-polyglucan (glucosyl acceptors: Arthrobacter glycogen, potato starch, maltose and maltotriose) [Greenberg 1965]; ADP-glucose + alpha-1,4-polyglucan -> ADP + alpha-1,4-polyglucan (glucosyl acceptor: amylose) [Greenberg 1965]; ADP-glucose + alpha-1,4-polyglucan -> ADP + alpha-1,4-polyglucan (glucosyl acceptor: amylopectin) [Greenberg 1965]; dADPglucose + alpha-1,4-polyglucan -> dADP + alpha-1,4-polyglucan [Greenberg 1965]
Natural substrates and products in Arabidopsis sp.: ADP-glucose + (1,4-alpha-D-glucosyl)n -> ADP + (1,4-alpha-D-glucosyl)n+1 (the activity of SSII is required in Arabidopsis for production of the normal frequency of amylopectin chains of DP12 to DP25. None of the other SS classes can completely compensate for loss of SSII, however, SSIII is able to partially function in production of DP12 to DP25 chains) [Zhang 2008a]
Source tissue in Arabidopsis sp.: leaf [Zhang 2008a]
Source tissue in Amaranthus cruentus: perisperm [Park 2009]
Post-translational modification in Amaranthus cruentus: proteolytic modification (sequence contains a transit peptide of 77 amino acids) [Park 2009]
Subunits in Amaranthus cruentus: x * 67000, SDS-PAGE [Park 2009]
Molecular weight in Amaranthus cruentus: 67000 Da (x * 67000, SDS-PAGE) [Park 2009]
Substrates and products in Zea diploperennis: ADP-glucose + alpha-1,4-polyglucan -> ADP + alpha-1,4-polyglucan (citrate independent enzyme requires a glucan primer e.g. rabbit liver glycogen) [Boyer 1984]; ADP-glucose + alpha-1,4-polyglucan -> ADP + alpha-1,4-polyglucan (glucosyl acceptor: oyster glycogen) [Boyer 1984]; ADP-glucose + alpha-1,4-polyglucan -> ADP + alpha-1,4-polyglucan (glucosyl acceptor: amylopectin) [Boyer 1984]
Source tissue in Zea diploperennis: seed [Boyer 1984]
Substrates and products in Vitis vinifera: ADP-glucose + alpha-1,4-polyglucan -> ADP + alpha-1,4-polyglucan (enzyme shows both primed and unprimed activity) [Hawker 1974b]; ADP-glucose + alpha-1,4-polyglucan -> ADP + alpha-1,4-polyglucan (glucosyl acceptor: starch) [Hawker 1974b]
Source tissue in Vitis vinifera: leaf [Hawker 1974b]; seed [Hawker 1974b]
Natural substrates and products in Oryza rufipogon: ADP-glucose + (1,4-alpha-D-glucosyl)n -> ADP + (1,4-alpha-D-glucosyl)n+1 (granule-bound starch synthase I is responsible for biosynthesis of extra-long unit chains of amylopectin in rice) [Hanashiro 2008]
Natural substrates and products in Ipomoea batatas: amylose-free transgenic sweet potato plants are produced by inhibiting sweet potato GBSSI gene expression through RNA interference [Otani 2007]
Subunits in Sulfolobus acidocaldarius: x * 60000, SDS-PAGE [Cardona 2001]
Molecular weight in Sulfolobus acidocaldarius: 60000 Da (x * 60000, SDS-PAGE) [Cardona 2001]
Natural substrates and products in Brachypodium distachyon: ADP-alpha-D-glucose + [(1->4)-alpha-D-glucosyl]n -> ADP + [(1->4)-alpha-D-glucosyl]n+1 [Mishra 2017]
Substrates and products in Chlamydomonas reinhardtii: ADP-glucose + alpha-1,4-polyglucan -> ADP + alpha-1,4-polyglucan (granule-bound starch synthase I) [Dauvillee 1999]
Localisation in Chlamydomonas reinhardtii: starch grain [Dauvillee 1999]
Natural substrates and products in Streptomyces coelicolor A3(2): ADP-glucose + [(1->4)-alpha-D-glucosyl]n -> ADP + [(1->4)-alpha-D-glucosyl]n+1 (glycogen synthase exhibits specificity in the use of ADP-glucose to elongate alpha-1,4-glucan chains in the polysaccharide) [Asencion Diez 2012]
Substrates and products in Streptomyces coelicolor A3(2): ADP-glucose + [(1->4)-alpha-D-glucosyl]n -> ADP + [(1->4)-alpha-D-glucosyl]n+1 (substrate is rabbit liver glycogen) [Asencion Diez 2012]
Substrates and products in Aeromonas caviae / Aeromonas hydrophila / Edwardsiella tarda / Hafnia alvei / Klebsiella pneumoniae / Salmonella enterica subsp. enterica serovar Enteritidis / Shigella dysenteriae: ADP-glucose + alpha-1,4-polyglucan -> ADP + alpha-1,4-polyglucan (citrate independent enzyme requires a glucan primer e.g. rabbit liver glycogen) [Yung 1984]
Substrates and products in Vicia faba: ADP-glucose + alpha-1,4-polyglucan -> ADP + alpha-1,4-polyglucan [Preusser 1981]
Natural substrates and products in Parachlorella kessleri 11 h: ADP-glucose + (1,4-alpha-glucosyl)n -> ADP + (1,4-alpha-glucosyl)n+1 (low CO2 level up-regulates GBSS biosynthesis at the transcriptional level) [Oyama 2006]

Enzyme: EC 2.4.1.21: starch synthase (glycosyl-transferring).
Protein in Arthrobacter sp.: NRRL B1973 [Greenberg 1965]
Protein in Phaseolus vulgaris: studied in [Senoura 2004]; PvSSIII (A4F2M4) [Senoura 2007]
Names used in Phaseolus vulgaris: PvSSI [Senoura 2004]; PvSSII-1 [Senoura 2004]; starch synthase I [Senoura 2004]; starch synthase II [Senoura 2004]; starch synthase III [Senoura 2007]
Protein in Glycine max: soybean [Miyamoto 1989]; studied in [Miyamoto 1987, Mishra 2017]
Names used in Glycine max: SSIII [Mishra 2017]; starch synthase III [Mishra 2017]
Protein in Streptomyces coelicolor: studied in [Asencion Diez 2012]
Names used in Streptomyces coelicolor: GSase [Asencion Diez 2012]
Protein in Oryza sativa Japonica Group: cultivar Nipponbare [Jr 2020]; SSII-2 (Q6Z2T8) [Ida 2021]; studied in [Morita 2023]
Names used in Oryza sativa Japonica Group: SSIIa [Jr 2020]; starch synthase IIa [Jr 2020]; SS2a [Ida 2021]; SSII-2 [Ida 2021]; starch synthase IIIb [Morita 2023]
Protein in Colocasia esculenta: var. esculenta [Lin 2005a, Lin 2005b]
Names used in Colocasia esculenta: SSII [Lin 2005a]; starch synthase II [Lin 2005a]; SSSI [Lin 2005b]; starch synthase I [Lin 2005b]
Protein in Sorghum bicolor: studied in [Boyer 1985, Mishra 2017]
Names used in Sorghum bicolor: SSIII [Mishra 2017]; starch synthase III [Mishra 2017]
Protein in Nelumbo nucifera: A0A0N9MGK0 (cultivar Xianglian) [Zhu 2020]
Names used in Nelumbo nucifera: SSIII [Zhu 2020]; starch synthase III [Zhu 2020]
Protein in Vigna radiata: cultivar KPS1 [Ko 2005]; granule-bound starch synthase I [Ko 2009]
Protein in Musa acuminata: cultivar Dwarf Cavendish [Miao 2017]
Names used in Musa acuminata: SSIII-1 (isoform) [Miao 2017]; starch synthase III-1 [Miao 2017]
Protein in Ricinus communis: castor bean [Goldner 1989]
Protein in Trichomonas vaginalis: studied in [Wilson 2017]
Names used in Trichomonas vaginalis: starch/glycogen synthase [Wilson 2017]; TVAG_258220 (open reading frame) [Wilson 2017]
Protein in Cyanobacterium sp. CLg1: glgA (V5SNJ5) [Nielsen 2018]
Names used in Cyanobacterium sp. CLg1: GBSS [Nielsen 2018]; granule bound starch synthase [Nielsen 2018]
Protein in Parachlorella kessleri: CkGBSS (Q2HWR3) [Oyama 2006]
Names used in Parachlorella kessleri: ADP-glucose-starch glucosyltransferase [Oyama 2006]; CkGBSS [Oyama 2006]; GBSS [Oyama 2006]; granule-bound starch synthase [Oyama 2006]
Protein in Arthrobacter sp. NRRL B1973: NRRL B1973 [Greenberg 1965]
Protein in Arabidopsis sp.: studied in [Zhang 2008a]
Names used in Arabidopsis sp.: AtSS2 [Zhang 2008a]; AtSSII [Zhang 2008a]; starch synthase [Zhang 2008a]
Protein in Amaranthus cruentus: C9K223 [Park 2009]
Names used in Amaranthus cruentus: granule-bound starch synthase I [Park 2009]
Protein in Zea diploperennis: teosinte [Boyer 1984]
Protein in Vitis vinifera: grape [Hawker 1974b]
Protein in Oryza rufipogon: studied in [Hanashiro 2008]
Names used in Oryza rufipogon: GBSSI [Hanashiro 2008]; granule-bound starch synthase I [Hanashiro 2008]; starch synthase I [Hanashiro 2008]
Protein in Ipomoea batatas: studied in [Otani 2007]
Names used in Ipomoea batatas: GBSSI [Otani 2007]; granule-bound starch synthase I [Otani 2007]
Protein in Sulfolobus acidocaldarius: glgA (Q9HH97) [Cardona 2001]
Names used in Sulfolobus acidocaldarius: glgA [Cardona 2001]
Protein in Brachypodium distachyon: studied in [Mishra 2017]
Names used in Brachypodium distachyon: SSIII [Mishra 2017]; starch synthase III [Mishra 2017]
Protein in Chlamydomonas reinhardtii: studied in [Dauvillee 1999]
Protein in Streptomyces coelicolor A3(2): studied in [Asencion Diez 2012]
Protein in Aeromonas caviae / Aeromonas hydrophila / Edwardsiella tarda / Hafnia alvei / Klebsiella pneumoniae / Salmonella enterica subsp. enterica serovar Enteritidis / Shigella dysenteriae: studied in [Yung 1984]
Protein in Vicia faba: studied in [Preusser 1981]
Protein in Parachlorella kessleri 11 h: CkGBSS (Q2HWR3) [Oyama 2006]
Protein in Sulfolobus acidocaldarius DSM 639: glgA (Q9HH97) [Cardona 2001]
Protein in Trichomonas vaginalis ATCC PRA-98: studied in [Wilson 2017]

References:
[Miyamoto 1989] Miyamoto, J.; Ishigami, T.; Hayashi, T.; Nakajima, T.; Ichishima, E.; Matsuda, K. Some properties of granule-bound starch synthase in suspension-cultured soybean cells (1989), Agric. Biol. Chem., 53, 1987-1988.
[Goldner 1989] Goldner, W.; Beevers, H. Starch synthase and starch branching enzyme from germinating castor bean endosperm (1989), Phytochemistry, 28, 1809-1812.
[Miyamoto 1987] Miyamoto, J.; Nakajima, T.; Matsuda, K. Characterization of (1-4)-alpha-D-glucan synthesized by granule-bound starch synthase from suspension cultured soybean cells (1987), Agric. Biol. Chem., 51, 1697-1699.
[Boyer 1985] Boyer, C.D. Soluble starch synthases and starch branching enzymes from developing seeds of sorghum (1985), Phytochemistry, 24, 15-18.
[Boyer 1984] Boyer, C.D.; Fisher, M.B. Comparison of souluble starch synthases and branching enzymes from developing maize and teosinte seeds (1984), Phytochemistry, 23, 733-737.
[Yung 1984] Yung, S.G.; Paule, M.; Beggs, R.; Greenberg, E.; Preiss, J. Biosynthesis of bacterial glycogen: characterization of adenosine diphosphate glucose synthetases from Enterobacter hafniae and Aeromonas hydrophila (1984), Arch. Microbiol., 138, 1-8.
[Preusser 1981] Preusser, E.; Khalil, F.A.; Goering, H. Regulation of activity of the granule-bound starch synthetase by monovalent cations (1981), Biochem. Physiol. Pflanz., 176, 744-752.
[Hawker 1974b] Hawker, J.S.; Downton, W.J. Starch synthetases from Vitis vinifera and Zea mays (1974), Phytochemistry, 13, 893-900.
[Greenberg 1965] Greenberg, E.; Preiss, J. Biosynthesis of bacterial glycogen. II. Purification and properties of the adenosine diphosphoglucose:glycogen transglucosylase of Arthrobacter specise NRRL B1973 (1965), J. Biol. Chem., 240, 2341-2348.
[Dauvillee 1999] Dauvillee, D.; Colleoni, C.; Shaw, E.; Mouille, G.; D'Hulst, C.; Morell, M.; Samuel, M.S.; Bouchet, B.; Gallant, D.J.; Sinskey, A.; Ball, S. Novel, starch-like polysaccharides are synthesized by an unbound form of granule-bound starch synthase in glycogen-accumulating mutants of Chlamydomonas reinhardtii (1999), Plant Physiol., 119, 321-330.
[Senoura 2004] Senoura, T.; Isono, N.; Yoshikawa, M.; Asao, A.; Hamada, S.; Watanabe, K.; Ito, H.; Matsui, H. Characterization of starch synthase I and II expressed in early developing seeds of kidney bean (Phaseolus vulgaris L.) (2004), Biosci. Biotechnol. Biochem., 68, 1949-1960.
[Ko 2005] Ko, Y.T.; Pan, C.H.; Lee, Y.T.; Chang, J.Y. Detection of proteins related to starch synthase activity in the developing mungbean (Vigna radiata L.) (2005), J. Agric. Food Chem., 53, 4805-4812.
[Lin 2005a] Lin, D.G.; Jeang, C.L. cDNA cloning, expression, and characterization of Taro SSII: a novel member of starch synthase II family (2005), J. Agric. Food Chem., 53, 7958-7964.
[Lin 2005b] Lin, D.G.; Jeang, C.L. Cloning, expression, and characterization of soluble starch synthase I cDNA from taro (Colocasia esculenta var. esculenta) (2005), J. Agric. Food Chem., 53, 7985-7990.
[Oyama 2006] Oyama, Y.; Izumo, A.; Fujiwara, S.; Shimonaga, T.; Nakamura, Y.; Tsuzuki, M. Granule-bound starch synthase cDNA in Chlorella kessleri 11 h: cloning and regulation of expression by CO2 concentration (2006), Planta, 224, 646-654.
[Zhang 2008a] Zhang, X.; Szydlowski, N.; Delvalle, D.; DHulst, C.; James, M.G.; Myers, A.M. Overlapping functions of the starch synthases SSII and SSIII in amylopectin biosynthesis in Arabidopsis (2008), BMC Plant Biol., 8, 96.
[Senoura 2007] Senoura, T.; Asao, A.; Takashima, Y.; Isono, N.; Hamada, S.; Ito, H.; Matsui, H. Enzymatic characterization of starch synthase III from kidney bean (Phaseolus vulgaris L.) (2007), FEBS J., 274, 4550-4560.
[Hanashiro 2008] Hanashiro, I.; Itoh, K.; Kuratomi, Y.; Yamazaki, M.; Igarashi, T.; Matsugasako, J.; Takeda, Y. Granule-bound starch synthase I is responsible for biosynthesis of extra-long unit chains of amylopectin in rice (2008), Plant Cell Physiol., 49, 925-933.
[Otani 2007] Otani, M.; Hamada, T.; Katayama, K.; Kitahara, K.; Kim, S.H.; Takahata, Y.; Suganuma, T.; Shimada, T. Inhibition of the gene expression for granule-bound starch synthase I by RNA interference in sweet potato plants (2007), Plant Cell Rep., 26, 1801-1807.
[Park 2009] Park, Y.; Nemoto, K.; Nishikawa, T.; Matsushima, K.; Minami, M.; Kawase, M. Molecular cloning and characterization of granule bound starch synthase I cDNA from a grain amaranth (Amaranthus cruentus l.) (2009), Breed. Sci., 59, 351-360.
[Ko 2009] Ko, Y.; Dong, Y.; Hsieh, Y.; Kuo, J. Morphology, associated protein analysis, and identification of 58-kDa starch synthase in mungbean (Vigna radiata L cv. KPS1) starch granule preparations (2009), J. Agric. Food Chem., 57, 4426-4432.
[Cardona 2001] Cardona, S.; Remonsellez, F.; Guiliani, N.; Jerez, C.A. The glycogen-bound polyphosphate kinase from Sulfolobus acidocaldarius is actually a glycogen synthase (2001), Appl. Environ. Microbiol., 67, 4773-4780.
[Asencion Diez 2012] Asencion Diez, M.D.; Peiru, S.; Demonte, A.M.; Gramajo, H.; Iglesias, A.A. Characterization of recombinant UDP- and ADP-glucose pyrophosphorylases and glycogen synthase to elucidate glucose-1-phosphate partitioning into oligo- and polysaccharides in Streptomyces coelicolor (2012), J. Bacteriol., 194, 1485-1493.
[Wilson 2017] Wilson, W.A.; Pradhan, P.; Madhan, N.; Gist, G.C.; Brittingham, A. Glycogen synthase from the parabasalian parasite Trichomonas vaginalis An unusual member of the starch/glycogen synthase family (2017), Biochimie, 138, 90-101 .
[Zhu 2020] Zhu, F.; Cheng, N.; Sun, H.; Diao, Y.; Hu, Z. Molecular cloning and characterization of a gene encoding soluble starch synthase III (SSSIII) in Lotus (Nelumbo nucifera) (2020), Biologia, 75, 279-288 .
[Jr 2020] Jr, V.M.B.; Luo, J.; Li, Z.; Gidley, M.J.; Bird, A.R.; Tetlow, I.J.; Fitzgerald, M.; Jobling, S.A.; Rahman, S. Functional genomic validation of the roles of soluble starch synthase IIa in japonica rice endosperm (2020), Front. Genet., 11, 289 .
[Miao 2017] Miao, H.; Sun, P.; Liu, Q.; Jia, C.; Liu, J.; Hu, W.; Jin, Z.; Xu, B. Soluble starch synthase III-1 in amylopectin metabolism of banana fruit characterization, expression, enzyme activity, and functional analyses (2017), Front. Plant Sci., 8, 454 .
[Nielsen 2018] Nielsen, M.M.; Ruzanski, C.; Krucewicz, K.; Striebeck, A.; Cenci, U.; Ball, S.G.; Palcic, M.M.; Cuesta-Seijo, J.A. Crystal structures of the catalytic domain of Arabidopsis thaliana starch synthase IV, of granule bound starch synthase from CLg1 and of granule bound starch synthase I of Cyanophora paradoxa illustrate substrate recognition in starch synthases (2018), Front. Plant Sci., 9, 1138 .
[Mishra 2017] Mishra, B.P.; Kumar, R.; Mohan, A.; Gill, K.S. Conservation and divergence of starch synthase III genes of monocots and dicots (2017), PLoS ONE, 12, e0189303 .
[Ida 2021] Ida, T.; Crofts, N.; Miura, S.; Matsushima, R.; Fujita, N. Structure and properties of starch in rice double mutants lacking starch synthase (SS) IIa and starch branching enzyme (BE) IIb (2021), J. Appl. Glycosci. (1999), 68, 31-39.
[Morita 2023] Morita, R.; Crofts, N.; Miura, S.; Ikeda, K.I.; Aoki, N.; Fukayama, H.; Fujita, N. Characterization of the functions of starch synthase IIIb expressed in the vegetative organs of rice (Oryza sativa L.) (2023), Plant Cell Physiol., 64, 94-106.